Organism: Homo sapiens
Source: DisGeNet, disease

Members (14):
- ALPL, ANKRD11, CTC1, CYP27A1, CYP2R1, DHCR7, ESR1, GC, IGF1, KCNMA1, LRP2, MMP2, PHOSPHO1, SLC20A1

Category: Metabolic Bone Disorder